Increased, Oocyte Atresia leads to Impaired, Reproduction
Key event relationship 2633, AOP-Wiki
Upstream event: Increased, Oocyte Atresia
Downstream event: Impaired, Reproduction

Part of:
- Estrogen Receptor Alpha Agonism leads to Impaired Reproduction (AOP 445)